Candidate Homo sapiens genes, from OCR of the figure and alias matching: CDH1, SRC, CTNNB1, NOD1, STAT3, TRAF6, APC, GSK3B, MT-CO2, EGR1, IL1B, SMOX
Candidate Mus musculus genes, from OCR of the figure and alias matching: Cdh1, Src, Ctnnb1, Nod1, Stat3, Traf6, Apc, Gsk3b, ras, Myc, mt-Co2, Egr1, Smox

Caption: The MEK–ERK and FAK signaling pathways are activated by phosphorylated CagA to mediate hummingbird phenotype of the epithelial cells and promote cell migration. The β-catenin is activated by nonphosphorylated intracellular CagA by disruption of the E-cadherin–β-catenin complexes or PI3K–AKT signaling. CagA activates JAK-STAT3 pathway by releasing IL-6/IL11 and activating gp130. Nuclear translocation of STAT3 initiates gene expression for cell proliferation. H. pylori peptidoglycan and VacA potentiate PI3K–AKT signaling to promote epithelial cell migration, increase proliferation, and reduce apoptosis. CagA, VacA, and peptidoglycan coordinate to activate NF-κB signaling cascade thus to transcriptionally upregulate proinflammatory cytokines such as IL-1 and IL-8, and promote inflammation.
Paper: Gastric cancer: genome damaged by bugs. Yanan Zhao, et al. Oncogene. 2020;39(17):3427-3442. PMC7176583, F1
Pathway figure: Gastric cancer: genome damaged by bugs
